# coagulation factor IX (Christmas factor)
KEGG ortholog K01321
Symbol: F9
EC: 3.4.21.22

Pathways
Complement and coagulation cascades (map04610)

Diseases
Hemophilia (H00219)
Inherited thrombophilia (H00223)

Functional classification
KEGG Orthology (KO) > Brite Hierarchies > Protein families: metabolism > Peptidases and inhibitors
Enzymes > 3. Hydrolases > 3.4  Acting on peptide bonds (peptidases) > 3.4.21  Serine endopeptidases > 3.4.21.22  coagulation factor IXa
Peptidases and inhibitors > Serine peptidases > Family S1: chymotrypsin family

Genes in model organisms
Homo sapiens (human): F9
Mus musculus (house mouse): F9
Rattus norvegicus (rat): F9
Danio rerio (zebrafish): 100004411, f9a, f9b

References
Baron M et al. The three-dimensional structure of the first EGF-like module of human factor IX: comparison with EGF and TGF-alpha. Protein Sci 1:81-90 (1992) PMID:1304885
